Curli assembly protein CsgC (csgC, b1043, UniProt P52107)

Organism: Escherichia coli K-12 MG1655
General function: periplasmic space
Specific function: Plays a role in the extracellular assembly of CsgA into thin aggregative fimbriae (Tafi) fibers. Assembly may also require CsgE. Tafi are thought to be assembled via an extracellular nucleation-precipitation (ENP) pathway, and possibly also via an intracellular non-CsgC-dependent pathway (By similarity).

Gene Ontology:
Function: periplasmic space